# Rimiducid (USAN/INN)
KEGG drug D11195

## Properties
- Formula: C78H98N4O20
- Exact mass: 1410.6774
- Mol weight: 1411.62

## Efficacy
- Antineoplastic, Caspase 9 activator

## Targets
- CASP9

## Pathways of the targets
- Apoptosis (hsa04210)

## Classification
- Target-based classification of drugs > Enzymes > Hydrolases (EC3) > Cysteine peptidases > CASP9

## Comment
- Treatment of cancer, immune and infectious diseases

## Cross-references
- CAS: 195514-63-7
- PubChem: 384585174
